PerR regulon
Staphylococcus capitis SK14, RegPrecise 3

Biological process: Oxidative stress response
Effector: Hydrogen peroxide; Manganese ion, (Mn2+); Iron ion, (Fe2+)
Regulator family: FUR
Regulator locus tag: STACA0001_1914
Regulog: PerR - Staphylococcaceae
Regulator type: Transcription factor
Regulation mode: repressor
Size: 15 genes in 8 operons
Method: comparative genomics reconstruction; positions are relative to the first gene's start codon

Regulated operons:
Operon katA
  Site: TTATAATTATTACAA at -42 (score 5.5)
  katA (STACA0001_1577): catalase
Operon hemE-hemH-hemG
  Site: TAAGAATGATTTTAA at -32 (score 5.1)
  hemE (STACA0001_0695): uroporphyrinogen-III decarboxylase
  hemH (STACA0001_0694): ferrochelatase
  hemG (STACA0001_0693): protoporphyrinogen oxidase
Operon fur
  Site: TTAAAATGATTATAA at -40 (score 5.5)
  fur (STACA0001_1739): iron uptake regulatory protein Fur
Operon sufC-sufD-sufS-nifU-sufB
  Site: TTAAAATTATTATAA at -55 (score 5.7)
  sufC (STACA0001_0212): FeS assembly ATPase SufC
  sufD (STACA0001_0211): FeS assembly protein SufD
  sufS (STACA0001_0210): cysteine desulfurase (Selenocysteine lyase) (Selenocysteine reductase) (Selenocysteine beta-lyase) (SCL)
  nifU (STACA0001_0209): SUF system FeS assembly protein, NifU family
  sufB (STACA0001_0208): FeS assembly protein SufB
Operon perR
  Site: TAATAATTATTATTA at -36 (score 5.6)
  perR (STACA0001_1914): peroxide-responsive repressor PerR
Operon ftnA
  Sites: TTAGAATAATTTTAA at -132 (score 5.5); TTAGAATAATTATTA at -89 (score 5.6)
  ftnA (STACA0001_1946): ferritin
Operon dps
  Sites: TTGAAATAATTATAA at -109 (score 5.2); TTAGAATTATTATAA at -68 (score 5.8); ATATAATAATTATTG at -54 (score 4.8)
  dps (STACA0001_0845): metalloregulation DNA-binding stress protein
Operon ahpC-ahpF
  Site: TTAGAATTATTATAA at -76 (score 5.8)
  ahpC (STACA0001_1447): alkyl hydroperoxide reductase subunit C
  ahpF (STACA0001_1446): alkyl hydroperoxide reductase subunit F
